Protein: CBX1 (chromobox 1)
Species: Homo sapiens
Database: PhosphoSitePlus regulatory sites
Protein type: Transcription factor
UniProt: P83916

Modified sites with a known effect (1):
- T51 phosphorylation: GFSDEDNtWEPEENL | domain Chromo | function: molecular association, regulation; intracellular localization | protein binding: H3 (disrupted) | other binding: DNA (disrupted) | PMID 18438399; 19657222
